Mercury in Faecalibacterium prausnitzii
Subsystem of OptFlux repository model iFap484, a genome-scale metabolic model of Faecalibacterium prausnitzii. It holds 1 reaction and 2 genes.

1. Mercury (Hg+2) ABC transporter (periplasm)
   ATP_C10H16N5O13P3 [cytosol] + H2O_H2O [cytosol] + Hg2+_Hg [cytosol] => ADP_C10H15N5O10P2 [cytosol] + H+ [cytosol] + Phosphate_H3O4P [cytosol] + Hg2+_Hg [extraorganism]
   Genes: FAEPRAA2165_00119 and FAEPRAA2165_03256